Nat1 (MGI:MGI:97279)
Organism: Mus musculus
Type: Gene Ontology causal activity model

Annotated activities:
- Nat1 has arylamine N-acetyltransferase activity [PMID 7545952]